MNXR138169: Esterification of cholesterol to cholesterol ester within enterocytes

Reaction: Rtotalcoa c + cholesterol = CoA + Cholesterol ester
Not balanced or not checked.
Compounds:
- Rtotalcoa c (MNXM4801; biggM:Rtotalcoa), C22H31N7O17P3S*, charge -4, SMILES [*]C(=O)SCCNC(=O)CCNC(=O)[C@H](O)C(C)(C)COP(=O)([O-])OP(=O)([O-])OC[C@H]1O[C@@H](N2C=NC3=C2N=CN=C3N)[C@H](O)[C@@H]1OP(=O)([O-])[O-]
- cholesterol (MNXM726122; chebi:16113), C27H46O, charge 0, SMILES CC(C)CCC[C@@H](C)[C@H]1CC[C@H]2[C@@H]3CC=C4C[C@@H](O)CC[C@]4(C)[C@H]3CC[C@]12C
- CoA (MNXM727276; chebi:57287), C21H32N7O16P3S, charge -4, SMILES CC(C)(COP(=O)([O-])OP(=O)([O-])OC[C@H]1O[C@@H](N2C=NC3=C2N=CN=C3N)[C@H](O)[C@@H]1OP(=O)([O-])[O-])[C@@H](O)C(=O)NCCC(=O)NCCS
- Cholesterol ester (MNXM740184; biggM:xolest2_cho), C28H45O2*, charge 0, SMILES [*]C(=O)O[C@H]1CC[C@@]2(C)C(=CC[C@H]3[C@@H]4CC[C@H]([C@H](C)CCCC(C)C)[C@@]4(C)CC[C@@H]32)C1

The same reaction in each source database:
- BiGG CHOLESACATc (Esterification of cholesterol to cholesterol ester within enterocytes): Coenzyme A + Cholesterol ester = Rtotalcoa c + Chsterol c
